EC 1.14.11.49: uridine-5'-phosphate dioxygenase

Class: Oxidoreductases (EC 1.-.-.-) > Acting on paired donors, with incorporation or reduction of molecular oxygen. The oxygen incorporated need not be derived from O2 (EC 1.14.-.-) > With 2-oxoglutarate as one donor, and incorporation of one atom each of oxygen into both donors (EC 1.14.11.-)
Reaction catalysed:
- UMP + 2-oxoglutarate + O2 = uridine-5'-aldehyde + succinate + CO2 + phosphate
Rhea reactions: UMP + 2-oxoglutarate + O2 = uridine-5'-aldehyde + succinate + CO2 + phosphate (RHEA:46500)
Comments:
- The enzyme catalyzes a net dephosphorylation and oxidation of UMP to generate 5'-dehydrouridine, the first intermediate in the biosynthesis of the unusual aminoribosyl moiety found in several C(7)-furanosyl nucleosides such as A-90289s, caprazamycins, liposidomycins, muraymycins and FR-900453.
Cofactors recorded on its proteins: Fe(2+) (2)
Pathways recorded on its proteins:
- Antibiotic biosynthesis (2)

Swiss-Prot proteins (2 in 2 organisms):
- Amycolatopsis sp: cpr19 (A0A0E3USC3)
- Streptomyces sp: lipL (D4QF25)
